Relations of Homo sapiens TUBA5P in Comparative Toxicogenomics Database, through Pathway Commons

TUBA5P is affected by acrylamide [PMID 32763439].